HPPK-DHPS (CytHPPK/DHPS, UniProt Q1ENB6)

Organism: Arabidopsis thaliana
Cofactors: Magnesium
EC: 2.7.6.3; 2.5.1.15

Reactions catalysed:
HMDHP + Adenosine triphosphate => HMDHP pyrophosphate + Adenosine monophosphate + Hydrogen Ion
HMDHP pyrophosphate + p-Aminobenzoic acid => 7,8-Dihydropteroic acid + Pyrophosphate

Function:
Hydroxymethyldihydropterin pyrophosphokinase-dihydropteroate synthase (HPPK-DHPS) is a bifunctional enzyme that catalyzes consecutive steps in the pterin and folate biosynthesis pathways. The HPPK domain diphosphorylates HMDHP to HMDHP pyrophosphate. The DHPS domain incorporates pABA to form dihydropteroate. In Arabidopsis thaliana, there are two copies of the gene: one is cytosolic (CytHPPK) and the other is mitochondric (MitHPPK/DHPS). It requires magnesium as a cofactor.